small nucleolar RNA SNORD42
KEGG ortholog K14892
Symbol: SNORD42, U42, SNR66

Genes in model organisms
* Homo sapiens (human): 124900890, 124905171, SNORD42B, SNORD42A
* Mus musculus (house mouse): Snord42a, Snord42b
* Saccharomyces cerevisiae (budding yeast): SNR66
* Rattus norvegicus (rat): Snord42b, Snord42a
